Organism: Mycobacterium leprae (strain TN)

Member: Phosphatidyl-myo-inositol mannosyltransferase, gene pimA (ML0452), UniProt O07147, EC 2.4.1.345
  a 1,2-diacyl-sn-glycero-3-phospho-(1D-myo-inositol) + GDP-alpha-D-mannose = a 1,2-diacyl-sn-glycero-3-phospho-[alpha-D-mannopyranosyl-(1<->6)-D-myo-inositol] + GDP + H(+) [RHEA:47368]
  Cofactors: Mg(2+)
  Location: Cell membrane; Peripheral membrane protein; Cytoplasmic side
  Function: Involved in the biosynthesis of phosphatidyl-myo-inositol mannosides (PIM) which are early precursors in the biosynthesis of lipomannans (LM) and lipoarabinomannans (LAM). Catalyzes the addition of a mannosyl residue from GDP-D-mannose (GDP-Man) to the position 2 of the carrier lipid phosphatidyl-myo-inositol (PI) to generate a phosphatidyl-myo-inositol bearing an alpha-1,2-linked mannose residue (PIM1).
  Evidence for the pathway: by similarity

Pathway: phosphatidylinositol metabolism (phospholipid metabolism) in Mycobacterium leprae (strain TN).
